TAP1 (transporter 1, ATP-binding cassette, sub-family B (MDR/TAP))
Signalling relations curated in SPIKE. Organism: Homo sapiens.

Upstream: TP53 activates (+) TAP1 by transcription regulation. Automated transfer [Riley 2008, PMID 18431400]
Interacts with: SUMO1 (Y2H) [PMID 11112409]; IKBKE (IP) [PMID 17353931]; DAXX [PMID 11003656]; PDIA3 (IP) [PMID 16189514, 17055437]; TAP2 (Y2H) [PMID 12213826, 16828748, 17145710]; TAPBP (Y2H) [PMID 12213826, 17145710]; TAP1 (Y2H) [PMID 7536190]; TAP1 (Y2H) [PMID 7536190]; FADD (Y2H) [PMID 7536190]; EEF1A1 (Y2H) [PMID 16169070]; MAP3K5 (IP) [PMID 11495919]; B2M (Y2H) [PMID 17145710]; PDIA2 (IP) [PMID 17055437]; P4HB (Y2H) [PMID 17145710]; SNAP91 [PMID 14594800]; MDFI (IP) [PMID 16189514, 16713569]; HLA-G (IP) [PMID 16189514]; PSMB9 (Y2H) [PMID 17145710]; ALG2 (IP) [PMID 11606059]; PTPN13 (IP) [PMID 10918185]; PSMB8 (Y2H) [PMID 17145710]; RPAIN (Y2H) [PMID 7538908]; CRMP1 (Y2H) [PMID 16169070]; HLA-F (IP) [PMID 16189514]; NCOA1 (IP) [PMID 18328427]
Interacts with: KRTAP4-12 (IP) [PMID 16189514, 16713569]; CALR (Y2H) [PMID 17145710]; CASP8 (IP) [PMID 18328427]